Pathway figure: Wnt/Beta-catenin signaling pathway in osteogenesis
Paper: MicroRNAs Modulate Signaling Pathways in Osteogenic Differentiation of Mesenchymal Stem Cells. Chiara Mazziotta, et al. Int J Mol Sci. 2021 Mar;22(5):2362. PMC7956574, F3
Automatic matches of the figure's words to Homo sapiens gene names (unchecked): SFRP1, SFRP2, APC, GSK3B, CTNNB1, RUNX2

Caption: Wnt/β-catenin signaling pathway in osteogenesis. Wnt ligands interact with FZD and activate Wnt signaling pathway. FZD binds Dsh that inhibits GSK3-β activity, and thus the phosphorylation of β-catenin. β-catenin translocates into the nucleus, where it binds to TCF/LEF and CBP and induces the expression of RUNX2. Interaction between Wnt ligands and SFRP-1/2 and the binding of LRP5/6 and Keremen with DKK-1 antagonist switch off Wnt signaling pathway. In this case, GSK3-β, together with Axin, CK and APC, phosphorylate β-catenin, inducing proteasome-mediated degradation.
